Reaction: GDP-L-fucose + beta-D-Galactosyl-1,4-beta-D-mannose <-> GDP + 1,4-beta-D-Galactosyl-(alpha-1,2-L-fucosyl)-D-mannose (SABIO-RK)

Sus scrofa: galactoside 2-alpha-L-fucosyltransferase (EC 2.4.1.69), FUT2 (Q10982). Source: Enzymatic properties of the beta-galactoside alpha 1 leads to 2 fucosyltransferase from porcine submaxillary gland (PMID 7372640).
  - beta-D-Galactosyl-1,4-beta-D-mannose + GDP-L-fucose => GDP + 1,4-beta-D-Galactosyl-(alpha-1,2-L-fucosyl)-D-mannose; tissue submaxillary gland; cofactor Mn2+; rate law Rapid equilibrium random; pH 6, 37 °C; concentration(GDP-L-fucose) 1e-05 M, concentration(Mn2+) 0.02 M, Km(beta-D-Galactosyl-1,4-beta-D-mannose) 0.0147 M